Pathway figure: Schematic model indicating the presence of two potential insulin receptor–dependent signal transduction pathways
Paper: Signaling pathways in insulin action: molecular targets of insulin resistance. Jeffrey E. Pessin, et al. J Clin Invest. 2000 Jul 15;106(2):165-169. PMC314316, F1
Possible Homo sapiens genes, matched automatically to the figure's text: SNAP23, APC, VAMP2

Caption: Schematic model indicating the presence of two potential insulin receptor–dependent signal transduction pathways. In this model, insulin stimulation results in the activation of a PI 3-kinase–dependent pathway that is necessary but not sufficient to induce GLUT4 translocation. In parallel, the insulin receptor activates an additional pathway leading to Cbl tyrosine phosphorylation through its interaction with the CAP protein. Syn4, syntaxin 4; PI3-K, PI 3-kinase.
